MXI1: innate immunity interactions
Curated in InnateDB. Organism: Homo sapiens.

- APP interacts with MXI1 (physical association). protein array, PMID 21832049